Causal activity model. Organism: Danio rerio.

1. activity of maml3 [mutant phenotype: PMID 36574072]
   is causally upstream of or within heart development [mutant phenotype: PMID 36574072]
2. activity of ptpn22 [mutant phenotype: PMID 36574072]
   is causally upstream of or within heart development [mutant phenotype: PMID 36574072]
3. activity of ptprt [mutant phenotype: PMID 36574072]
   is causally upstream of or within heart development [mutant phenotype: PMID 36574072]
4. activity of iqgap2 [mutant phenotype: PMID 36574072]
   is causally upstream of or within heart development [mutant phenotype: PMID 36574072]
5. activity of tbck [mutant phenotype: PMID 36574072]
   is causally upstream of or within heart development [mutant phenotype: PMID 36574072]

Gene products: iqgap2, maml3, ptpn22, ptprt, tbck

Model: heart development enabled by maml3, iqgap2, ptpn22, ptprt, tbck (D. rerio)